Relations of Homo sapiens CACNA1I in Comparative Toxicogenomics Database, through Pathway Commons
This database curates links between chemicals and genes. Its gene-to-gene pairs are inferred by rule, often only because both genes are linked to the same chemical, so the cited papers may not show a direct effect.

CACNA1I has its expression controlled by ESR2; TGFB1 [PMID 30165855].
CACNA1I is affected by 17beta-estradiol [PMID 20404318, 23019147, 30165855, 31614463]; N(alpha)-methyl-L-tryptophan [PMID 31054353]; Nor-9-carboxy-delta9-THC [PMID 30521419]; aflatoxin B1 [PMID 27153756, 30157460]; benzo[a]pyrene [PMID 27901495]; benzo[e]pyrene [PMID 30157460]; bisphenol A [PMID 31601247]; butanal [PMID 26079696]; dexamethasone [PMID 25136773]; genistein [PMID 23019147, 25136773]; irinotecan [PMID 18927307]; methapyrilene [PMID 30157460]; propanal [PMID 26079696]; silicon dioxide [PMID 25895662]; titanium dioxide [PMID 34973136]; valproic acid [PMID 29154799].